RbsR regulon
Vibrio fischeri ES114, RegPrecise 3

Biological process: Ribose utilization
Effector: Ribose
Regulator family: LacI
Regulator locus tag: VF_1449
Regulog: RbsR - Vibrionales
Regulator type: Transcription factor
Regulation mode: repressor
Size: 6 genes in 1 operons
Method: comparative genomics reconstruction; positions are relative to the first gene's start codon

Regulated operons:
Operon rbsD-rbsA-rbsC-rbsB-rbsK-rbsR
  Site: TTACGCAAACGTTTCGATGA at -71 (score 6.4)
  rbsD (VF_1444): D-ribose pyranase (D-ribose mutarotase) (EC 5.5.1.n1)
  rbsA (VF_1445): Ribose ABC transport system, ATP-binding protein RbsA (TC 3.A.1.2.1)
  rbsC (VF_1446): Ribose ABC transport system, permease protein RbsC (TC 3.A.1.2.1)
  rbsB (VF_1447): Ribose ABC transport system, periplasmic ribose-binding protein RbsB (TC 3.A.1.2.1)
  rbsK (VF_1448): Ribokinase (EC 2.7.1.15)
  rbsR (VF_1449): Transcriptional repressor of ribose utilization, LacI family
